Pathway figure: Phosphatidylinositol-3-kinase (PI3K)–3-phosphoinositide-dependent protein kinase-1 (PDK1) pathway
Paper: Serine/Threonine Kinase 3-Phosphoinositide-Dependent Protein Kinase-1 (PDK1) as a Key Regulator of Cell Migration and Cancer Dissemination. Laura Di Blasio, et al. Cancers (Basel). 2017 Mar;9(3):25. PMC5366820, F1

Caption: The phosphatidylinositol-3-kinase (PI3K)–3-phosphoinositide-dependent protein kinase-1 (PDK1) pathway. (A) Schematic representation of the pathway activated by PI3K through PDK1. Receptor-stimulated class I PI3Ks generate phosphatidylinositol (3,4,5) trisphosphate (PIP3), which bind directly to the pleckstrin homology domain of PDK1, which in turn activates a plethora of downstream targets, a selection of which is shown, with different mechanisms (kinase-dependent or -independent; pleckstrin homology (PH) domain-dependent, etc.); (B) PDK1 structure. PDK1 contains an N-terminal kinase domain and a C-terminal PH domain. Inside the kinase domain, there are two important sites: the PDK1 interacting fragment (PIF)-pocket and the activation loop; the latter comprises serine 241, which is essential for PDK1 kinase activity and is constitutively phosphorylated.
